Organism: Syntrophomonas wolfei subsp. wolfei (strain DSM 2245B / Goettingen)

Sub-pathway: L-histidine from 5-phospho-alpha-D-ribose 1-diphosphate
Step 1 of 9: ATP phosphoribosyltransferase, gene hisG (Swol_1769), UniProt Q0AW37, EC 2.4.2.17
  1-(5-phospho-beta-D-ribosyl)-ATP + diphosphate = 5-phospho-alpha-D-ribose 1-diphosphate + ATP [RHEA:18473]
  Location: Cytoplasm
  Function: Catalyzes the condensation of ATP and 5-phosphoribose 1-diphosphate to form N'-(5'-phosphoribosyl)-ATP (PR-ATP). Has a crucial role in the pathway because the rate of histidine biosynthesis seems to be controlled primarily by regulation of HisG enzymatic activity.
  Evidence for the pathway: by sequence model
Step 4 of 9: 1-(5-phosphoribosyl)-5-[(5-phosphoribosylamino)methylideneamino] imidazole-4-carboxamide isomerase, gene hisA (Swol_1766), UniProt Q0AW40, EC 5.3.1.16
  1-(5-phospho-beta-D-ribosyl)-5-[(5-phospho-beta-D-ribosylamino)methylideneamino]imidazole-4-carboxamide = 5-[(5-phospho-1-deoxy-D-ribulos-1-ylimino)methylamino]-1-(5-phospho-beta-D-ribosyl)imidazole-4-carboxamide [RHEA:15469]
  Location: Cytoplasm
  Evidence for the pathway: by sequence model
Step 5 of 9: Imidazole glycerol phosphate synthase subunit HisF, gene hisF (Swol_1765), UniProt Q0AW41, EC 4.3.2.10
  5-[(5-phospho-1-deoxy-D-ribulos-1-ylimino)methylamino]-1-(5-phospho-beta-D-ribosyl)imidazole-4-carboxamide + L-glutamine = D-erythro-1-(imidazol-4-yl)glycerol 3-phosphate + 5-amino-1-(5-phospho-beta-D-ribosyl)imidazole-4-carboxamide + L-glutamate + H(+) [RHEA:24793]
  Location: Cytoplasm
  Function: IGPS catalyzes the conversion of PRFAR and glutamine to IGP, AICAR and glutamate. The HisF subunit catalyzes the cyclization activity that produces IGP and AICAR from PRFAR using the ammonia provided by the HisH subunit.
  Evidence for the pathway: by sequence model
Step 6 of 9: Imidazoleglycerol-phosphate dehydratase, gene hisB (Swol_1767), UniProt Q0AW39, EC 4.2.1.19
  D-erythro-1-(imidazol-4-yl)glycerol 3-phosphate = 3-(imidazol-4-yl)-2-oxopropyl phosphate + H2O [RHEA:11040]
  Location: Cytoplasm
  Evidence for the pathway: by sequence model

Pathway: L-histidine biosynthesis (amino-acid biosynthesis) in Syntrophomonas wolfei subsp. wolfei (strain DSM 2245B / Goettingen).
